Curated chemical-gene interactions, Comparative Toxicogenomics Database
Organism: Homo sapiens

Interactions in context:
- the compound binds to and results in decreased activity of AR protein (PMID 15537743)
- the compound binds to and results in decreased activity of ESR2 protein (PMID 15537743)
- the compound binds to and results in decreased activity of PGR protein (PMID 15537743)

Compound: versalide (MeSH C023054)
